References for The Actinobacterial Nutrient-sensing Signal Transduction Pathway Controlling Glutamate Metabolism (SigT) Family (TC 9.B.321)
============================================================

Bhattacharyya, N., I.N. Nkumama, Z. Newland-Smith, L.Y. Lin, W. Yin, R.E. Cullen, J.S. Griffiths, A.R. Jarvis, M.J. Price, P.Y. Chong, R. Wallis, and H.M. O'Hare. (2018). An Aspartate-Specific Solute-Binding Protein Regulates Protein Kinase G Activity To Control Glutamate Metabolism in Mycobacteria. MBio 9:.